# Milrinone Drug Metabolism Action Pathway (PW144364)

Organism: Homo sapiens
Category: Drug Action

## Compounds and other labels in the diagram
Milrinone